cardiolipin (Saccharomyces cerevisiae): relations recorded in KEGG
Pathway Commons derived these pairs by rule from the database's reactions. Any PMIDs belong to those reactions, and may not test the pair.

cardiolipin is produced from 2-monolysocardiolipin [PMID 14551214, 15152008, 17082194, 19075029, 19416660]; acyl-CoA [PMID 15152008, 19075029].
cardiolipin is used to produce 2-monolysocardiolipin [PMID 14551214, 17082194, 19416660]; fatty acid.